# CRISP
Organism: Homo sapiens
Source: UniProt family, family

Members (12):
- CRISP1, CRISP2, CRISP3, CRISPLD1, CRISPLD2, GLIPR1, GLIPR1L1, GLIPR1L2, GLIPR2, PI15, PI16, R3HDML